Possible Homo sapiens genes, matched automatically to the figure's text: STAR, SF1, TLR4, IL1B, GCH1, CAT

Caption: Schematic illustration of the proposed pathways by which melatonin regulates testosterone production and protects the testicular tissue from oxidative damage in LPS-induced sheep orchitis. Melatonin inhibited NF-кB through p38MAPK pathways in testicular macrophages. Expressions of GCHI and Nox2 were reduced by melatonin while HO-1 expression was up-regulated. Toll like receptors 4 (TLR4), nuclear factor kappa B (NF-кB), superoxide dismutase (SOD), catalase (CAT), glutathione (GSH), interleukin (IL), tumor necrosis factor alpha (TNF-α), heme oxygenase-1 (HO-1), 3β-hydroxysteroid dehydrogenase (3β-HSD), steroidogenic factor 1 (SF1), steroidogenic acute regulatory protein (StAR), nitric oxide (NO), Guanosine triphosphate cyclohydrolase I (GCHI), nitric oxide synthetase (iNOS), Reactive oxygen species (ROS), nicotinamide adenine dinucleotide phosphate (NADPH) oxidase, NADPH oxidase 2 (Nox2).
Paper: Melatonin Ameliorates Inflammation and Oxidative Stress by Suppressing the p38MAPK Signaling Pathway in LPS-Induced Sheep Orchitis. Shou-Long Deng, et al. Antioxidants (Basel). 2020 Dec;9(12):1277. PMC7765110, F9
Pathway figure: The proposed pathways by which melatonin regulates testosterone production and protects the testicular tissue from oxidative damage in LPS-induced sheep orchitis
